Organism: Photorhabdus luminescens subsp. laumondii TTO1
Source: RegPrecise 3
Regulator type: RNA regulatory element
Size: 9 genes in 2 operons
Method: comparative genomics reconstruction; positions are relative to the first gene's start codon

Regulated operons:
Operon thiC-thiE-thiF-thiS-thiG-thiH
  Element: TACTTTCTTGTCGGA... at -245 (score 73)
  thiC (plu0486): Phosphomethylpyrimidine synthase ThiC
  thiE (plu0485): Thiamin-phosphate pyrophosphorylase (EC 2.5.1.3)
  thiF (plu0484): Sulfur carrier protein adenylyltransferase ThiF
  thiS (plu0483): Sulfur carrier protein ThiS
  thiG (plu0482): Thiazole synthase
  thiH (plu0481): 2-iminoacetate synthase (EC 1.3.99.n2)
Operon thiB-thiP-thiQ
  Element: CGCCATCTCAACGGG... at -178 (score 65.6)
  thiB (plu0619): Thiamin ABC transporter, substrate-binding component
  thiP (plu0618): Thiamin ABC transporter, transmembrane component
  thiQ (plu0617): Thiamin ABC transporter, ATPase component / Thiamine transport ATP-binding protein thiQ

Regulon: TPP regulon
Biological process: Thiamine biosynthesis
Effector: Thiamine pyrophosphate
Regulator family: RF00059
Regulog: TPP - Enterobacteriales
